Pathway figure: Ras inhibition by FTS attenuates brain tumor growth in mice directly and by enhancing reactivity of cytotoxic lymphocytes
Paper: Ras inhibition by FTS attenuates brain tumor growth in mice directly and by enhancing reactivity of cytotoxic lymphocytes. Elizabeta Aizman, et al. Oncotarget. 2012 Feb;3(2):144-157. PMC3326645, F6
Text mining of the figure suggests these Mus musculus genes: ras, Foxp3, Il10

Caption: Ras inhibition by FTS acts differently on Foxp3 expression in immune cells and in cancer cells. In immune cells, Ras regulates Foxp3 expression via the MAPK pathway. Its inhibition results in upregulation of Foxp3 expression, thereby augmenting Foxp3+regulatory T cells (Tregs) [-]. The upregulated CD25+Foxp3+ Tregs induce an anti-inflammatory effect by secreting tolerogenic cytokines, such as IL-10 and TGF-β, which attenuate the proliferation of effector T cells and thus help to maintain immune tolerance []. In the glioma cancer cells, Ras regulates Foxp3 expression via both the MAPK and the PI3K pathways. Treatment of the cancer cells with FTS results in downregulation of Foxp3, which in turn attenuates expression of the immunosuppressive cytokine TGF-β from glioma cells. A similar effect of Foxp3 on TGF-β expression levels has been demonstrated in melanoma cells []. The decrease in TGF-β produces an inflammatory tumor microenvironment, which promotes robust proliferation, migration, and activation of antitumor CTLs. This effect on the CTLs intensifies their antitumor character, resulting in decreased tumor growth.
